“Self-Sacrifice” of ImmuneCells in Sepsis
The “Self-Sacrifice” of ImmuneCells in Sepsis. Xiaoyue Wen, et al. Front Immunol. 2022;13:833479. PMC9099213, F1

Mechanisms of self-sacrifice in neutrophils. Pyroptosis mainly relies on inflammasome to activate caspase family, caspase family could cleave and activate gasdermin protein, which is transferred to the membrane to form holes and thus leads to cell membrane rupture. NETs components DNA and histones can act as DAMPs molecules to directly initiate or amplify inflammatory responses. NETosis induced by LPS in neutrophils can elicit caspase-11 and GSDMD-dependent histone H3 citrullination. NETosis is a multi-step process involving the destruction of neutrophil nuclear and cytoplasmic granular membranes, chromatin relaxation, chromatin interaction with granular proteins, and chromatin release from the cells. A variety of stimulants, such as PMA, microflora, LPS, eubacteria, activated blood plates, IL-8 and immune complexes, can induce the formation of NETs through the PKC signaling pathway. Autophagy is a process enveloping bacteria and viruses escaped from the phagosomes or damaged mitochondria into vesicles, fusing with lysosomes to form autophagosomes and degrading their encapsulated contents. Neutrophil autophagy could subsequently activate NETs. NETs, neutrophil extracellular traps; DAMPs, damage‐associated molecular patterns; LPS, lipopolysaccharide; GSDMD, gasdermin D; PMA, phosphor myristate; IL, interleukin; PKC, protein kinase C.

Candidate Homo sapiens genes, from OCR of the figure and alias matching: VV, NLRC4, NLRC3, GSDMD
Candidate Mus musculus genes, from OCR of the figure and alias matching: Nlrc4, Nlrc3, H20, Gsdmd
